p53 in cancer
Organism: Homo sapiens
SIGNOR pathway: SIGNOR-PCP

Causal relations, from stimulus to outcome:
- DNA_damage (stimulus) [extracellular] up-regulates the activity of ATM (indirect).
  Evidence (PMID 12556884; Homo sapiens, HEK-293 cell): Cellular irradiation induces rapid intermolecular autophosphorylation of serine 1981 that causes dimer dissociation and initiates cellular ATM kinase activity. Most ATM molecules in the cell are rapidly phosphorylated on this site after doses of radiation as low as 0.5 Gy, and binding of a phosphospecific antibody is detectable after the introduction of only a few DNA double-strand breaks in the cell. Activation of the ATM kinase seems to be an initiating event in cellular responses to irradiation.
- DNA_damage (stimulus) [extracellular] up-regulates ATM (indirect).
  Evidence (PMID 21034966; Homo sapiens): the ATM-Chk2 and ATR-Chk1 pathways, which are activated by DNA double-strand breaks (DSBs) and single-stranded DNA respectively.
- DNA_damage (stimulus) [extracellular] up-regulates ATR (indirect).
  Evidence (PMID 21034966; Homo sapiens): the ATM-Chk2 and ATR-Chk1 pathways, which are activated by DNA double-strand breaks (DSBs) and single-stranded DNA respectively.
- DNA_damage (stimulus) [extracellular] up-regulates the activity of CHEK2 (indirect).
  Evidence (PMID 19151762; Homo sapiens): Cell cycle progression is monitored constantly to ensure faithful passage of genetic codes and genome stability. We have demonstrated previously that, upon DNA damage, TTK/hMps1 activates the checkpoint kinase CHK2 by phosphorylating CHK2 at Thr68
- CHEK2 (Serine/threonine-protein kinase Chk2) stabilizes TP53 [nuclear factor] by phosphorylation at Ser15 (PSVEPPLsQETFSDL), Thr18 (EPPLSQEtFSDLWKL), Ser37 (NVLSPLPsQAMDDLM), Ser366 (PGGSRAHsSHLKSKK), Ser378 (SKKGQSTsRHKKLMF), Ser20 (PLSQETFsDLWKLLP).
  Evidence (PMID 10656682; Homo sapiens): Chk1/chk2 and atm/atr also phosphorylate the effector p53, increasing its stability.We Have demonstrated that the human homologs of the checkpoint kinases, chk1 and chk2/hcds1, phosphorylate at least three dna damage-inducible phosphorylation sites in p53.
  Evidence (PMID 10673501; Homo sapiens, HeLa cell): Chk1/chk2 and atm/atr also phosphorylate the effector p53, increasing its stability.We Have demonstrated that the human homologs of the checkpoint kinases, chk1 and chk2/hcds1, phosphorylate at least three dna damage-inducible phosphorylation sites in p53.
  Evidence (PMID 17339337; Homo sapiens, B-lymphocyte): Chk1/chk2 and atm/atr also phosphorylate the effector p53, increasing its stability.We Have demonstrated that the human homologs of the checkpoint kinases, chk1 and chk2/hcds1, phosphorylate at least three dna damage-inducible phosphorylation sites in p53.
  Evidence (PMID 10710310; Homo sapiens): Chk1/chk2 and atm/atr also phosphorylate the effector p53, increasing its stability.We Have demonstrated that the human homologs of the checkpoint kinases, chk1 and chk2/hcds1, phosphorylate at least three dna damage-inducible phosphorylation sites in p53.
  Evidence (PMID 15659650; Homo sapiens, LNCaP cell): The cell cycle checkpoint kinases CHK1 and CHK2 have been shown to phosphorylate multiple sites in the N-terminal domain of p53, consequently leading to p53 stabilization and activation. Phosphorylation of at least three of these sites, Ser366, Ser378, and Thr387, was induced by DNA damage.
  Evidence (PMID 15659650; Homo sapiens): The cell cycle checkpoint kinases CHK1 and CHK2 have been shown to phosphorylate multiple sites in the N-terminal domain of p53, consequently leading to p53 stabilization and activation. Phosphorylation of at least three of these sites, Ser366, Ser378, and Thr387, was induced by DNA damage. On activation, both of these kinases also phosphorylate multiple sites in the p53 N-terminal domain. These include Ser15, Thr18, Ser20, and Ser37, which are all DNA-damageinducible sites
  Evidence (PMID 17339337; Homo sapiens): Chk1/chk2 and atm/atr also phosphorylate the effector p53, increasing its stability. We have demonstrated that the human homologs of the checkpoint kinases, chk1 and chk2/hcds1, phosphorylate at least three dna damage-inducible phosphorylation sites in p53.
  Evidence (PMID 10801407; Homo sapiens): The tumour suppressor protein p53 is stabilised and activated in response to ionising radiation. This is known to depend on the kinase atm;recent results suggest atm acts via the downstream kinase chk2/hcds1, which stabilises p53 at least in part by direct phosphorylation of residue serine 20
- CHEK2 up-regulates the activity of RB1 by phosphorylation at Ser612 (MYLSPVRsPKKKGST).
  Evidence (PMID 17380128; Homo sapiens, MCF-7 cell): Phosphorylation of prb at ser612 by chk1/2 leads to a complex between prb and e2f-1 after dna damageprb inhibits cell cycle progression through interactions with the e2f family of transcription factors. Here, we report that dna damage induced not only the dephosphorylation of prb at cdk phosphorylation sites and the binding of prb to e2f-1, but also the phosphorylation of prb at ser612. Phosphorylation of prb at ser612 enhanced the formation of a complex between prb and e2f-1
- ATM (Serine-protein kinase ATM) stabilizes TP53 [nuclear factor] by phosphorylation at Ser20 (PLSQETFsDLWKLLP), Ser15 (PSVEPPLsQETFSDL), Ser46 (AMDDLMLsPDDIEQW), Ser9 (EEPQSDPsVEPPLSQ).
  Evidence (PMID 15254178; Homo sapiens, U2-OS cell): Although the stabilization of p53 was apparently concordant with its phosphorylation on N-terminal serine residues in HFFF-2 cells, it did not require the phosphorylation of Ser15 or Ser20 by ATM, a cellular kinase known to phosphorylate and promote the stabilization of p53 in response to DNA damage.
  Evidence (PMID 20663147; Homo sapiens): Deltanp63 transcriptionally regulates atm to control p53 serine-15 phosphorylation.
  Evidence (PMID 17967874; Homo sapiens, NCI-H1299 cell): The increased interaction between B56gamma and p53 after DNA damage requires ATM-dependent phosphorylation of p53 at Ser15.
  Evidence (PMID 17967874; Homo sapiens): In this study, we show that the increased interaction between B56gamma and p53 after DNA damage requires ATM-dependent phosphorylation of p53 at Ser15.
  Evidence (PMID 15254178; Homo sapiens, HaCaT cell): Deltanp63 transcriptionally regulates atm to control p53 serine-15 phosphorylation. We next aimed to identify novel factors that control damage-induced p53 phosphorylation in a keratinocyte model system, and discovered that the epithelial stem cell marker _Np63_ is a novel ATM regulator that controls p53 Serine-15 phosphorylation through transcription of the ATM kinase.
  Evidence (PMID 11875057; Homo sapiens): In response to ionizing radiation (ir), atm, the gene product mutated in ataxia telangiectasia, stabilizes and activates p53 through phosphorylation of ser15 and (indirectly) ser20. Here we show that phosphorylation of p53 on ser46, a residue important for p53 apoptotic activity, as well as on ser9, in response to ir also is dependent on the atm protein kinase. one pathway involves the phosphorylation of p53 and its negative regulator mdm2 by ataxia telangiectasia mutated (atm) and chk2 causing p53 activation and stabilization.
  Evidence (PMID 20663147; Homo sapiens, HaCaT cell): DeltaNp63alpha depletion by RNAi reduces steady-state ATM mRNA and protein levels, and attenuates p53 Serine-15 phosphorylation. Conversely, ectopic expression of DeltaNp63alpha in p63-null tumour cells stimulates ATM transcription and p53 Serine-15 phosphorylation
  Evidence (PMID 17157788; Homo sapiens): Atm/atr are generally sensors of dna damage, but, together with the checkpoint kinases chk1 and chk2, they also function as response effectors by phosphorylation of key substrates, such as p53, brca1, and nbs1. In particular, p53 phosphorylation leads to protein accumulation and activation, which in turn promotes cell-cycle arrest or apoptosis.
- ATM down-regulates the activity of MDM2 by phosphorylation at Ser395 (SQESEDYsQPSTSSS), Ser429 (KEESVESsLPLNAIE), Ser386 (DDKITQAsQSQESED).
  Evidence (PMID 11331603; Homo sapiens, NCI-H1299 cell): Atm phosphorylates mdm2 on s395 in vitro. Moreover, s395 appears to be phosphorylated in an atm-dependent manner in vivo the precise mechanism through which s395 phosphorylation attenuates mdm2 function is unclear.
  Evidence (PMID 12383858; in vitro): Dephosphorylation stabilizes mdm2 and increases its affinity for p53, inducing p53 degredation. ;phosphorylated s260 and s395 ands260d and s395d mutant peptides inhibited binding of binding of a specific monoclonal antibody raised to mdm2. Phosphorylation of mdm2 regulates p53 degradation.
  Evidence (PMID 19816404; Homo sapiens, HEK-293 cell): These data indicate that atm is responsible for directly phosphorylating s386 and s429 after dna damagemdm2 phosphorylation inhibits p53 poly ubiquitination
  Evidence (PMID 17936559; Homo sapiens, SAOS-2 cell): Dephosphorylation stabilizes mdm2 and increases its affinity for p53, inducing p53 degredation. ;phosphorylated s260 and s395 ands260d and s395d mutant peptides inhibited binding of binding of a specific monoclonal antibody raised to mdm2. Phosphorylation of mdm2 regulates p53 degradation.
- ATR (Serine/threonine-protein kinase ATR) down-regulates the activity of MDM2 by phosphorylation at Ser407 (SSSIIYSsQEDVKEF).
  Evidence (PMID 14654783; Homo sapiens, NCI-H1299 cell): We found that a major kinase responsible for s407 phosphorylation is atrs407 phosphorylation of mdm2 by atr reduces mdm2-dependent export of p53 from nuclei to cytoplasm.
- ATR stabilizes TP53 [nuclear factor] by phosphorylation at Ser15 (PSVEPPLsQETFSDL).
  Evidence (PMID 11865061; Homo sapiens): Nhibition of atr kinase activity substantially reduces hypoxia-induced phosphorylation of p53 protein on serine 15 as well as p53 protein accumulation.
- RB1 (Retinoblastoma-associated protein) up-regulates Cell_cycle_block (phenotype) (indirect).
  Evidence (PMID 21524151; Homo sapiens): Consistent with this, the magnitude of the response (i.e. the fraction of cells undergoing arrest) appears to diminish the closer the cells are to the time of S-phase entry. The existence of a time gap between full pRb phosphorylation and S-phase entry is also consistent with the notion that E2F, once released from pRb, transcriptionally activates factors needed for S-phase entry, a process which likely requires a significant amount of time.
- MDM2 (E3 ubiquitin-protein ligase Mdm2) destabilizes TP53 [nuclear factor] by ubiquitination.
  Evidence (PMID 22337874; Homo sapiens): The E3 ubiquitin ligase, MDM2, uses a dual-site mechanism to ubiquitinate and degrade the tumor suppressor protein p53, involving interactions with the N-terminal hydrophobic pocket and the acidic domain of MDM2.
  Evidence (PMID 10935507; Homo sapiens): Many posttranslational modifications of p53, such as phosphorylation, dephosphorylation, acetylation and ribosylation, have been shown to occur following cellular stress. Some of these modifications may activate the p53 protein, interfere with MDM2 binding and/or dictate cellular localization of p53.
  Evidence (PMID 23150757; Homo sapiens): Dual Roles of MDM2 in the Regulation of p53: Ubiquitination Dependent and Ubiquitination Independent Mechanisms of MDM2 Repression of p53 Activity
- TP53 (Cellular tumor antigen p53) [nuclear factor] increases the expression of MDM2 by transcriptional regulation (indirect).
  Evidence (PMID 7958853; Mus musculus): The p53 tumor suppressor protein trans-activates mdm2 itself, which is therefore considered a component of a p53 negative feedback loop.
- TP53 [nuclear factor] up-regulates the activity of BAX by binding.
  Evidence (PMID 14963330; Homo sapiens): Tp53 directly activated the proapoptotic bcl-2 protein bax in the absence of other proteins to permeabilize mitochondria and engage the apoptotic program
- TP53 [nuclear factor] increases the expression of BAX by transcriptional regulation.
  Evidence (PMID 9122197; Homo sapiens): P53 can transcriptionally activate bax, a bcl-2 family member that promotes apoptosis
  Evidence (PMID 7834749; Homo sapiens; Nuclear p53): Bax is a p53 primary-response gene, presumably involved in a p53-regulated pathway for induction of apoptosis
- TP53 [nuclear factor] increases the expression of CDKN1A by transcriptional regulation.
  Evidence (PMID 7566157; Homo sapiens): The p21 gene is under the transcriptional control of p53 (ref. 5), suggesting that p21 might promote p53-dependent cell cycle arrest or apoptosis. p21cip1 is a cyclin-dependent kinase (cdk) inhibitor that is transcriptionally activated by p53 in response to dna damage. p53 then transcriptionally upregulates the expression of target genes, of which p21 is critical for inhibiting g1/s entry.
  Evidence (PMID 8242752; Homo sapiens, brain): The ability of p53 to activate transcription from specific sequences suggests that genes induced by p53 may mediate its biological role as a tumor suppressor. Using a subtractive hybridization approach, we identified a gene, named WAF1, whose induction was associated with wild-type but not mutant p53 gene expression in a human brain tumor cell line. The WAF1 gene was localized to chromosome 6p21.2, and its sequence, structure, and activation by p53 was conserved in rodents.
  Evidence (PMID 21524151; Homo sapiens): P53 then transcriptionally upregulates the expression of target genes, of which p21 is critical for inhibiting G1/S entry.
- TP53 [nuclear factor] up-regulates BAX by binding.
  Evidence (PMID 16151013; Homo sapiens; Cytosolic p53): P53 also accumulates in the cytoplasm where it directly activates bax to promote mitochondrial outer membrane permeabilization.
  Evidence (PMID 14963330; Homo sapiens): Tp53 directly activated the proapoptotic bcl-2 protein bax in the absence of other proteins to permeabilize mitochondria and engage the apoptotic program
- CDKN1A (Cyclin-dependent kinase inhibitor 1) down-regulates the activity of CyclinE/CDK2 (complex) by binding.
  Evidence (PMID 11154267; Homo sapiens, MCF-7 cell): Overexpression of p16INK4a in cells with functional pRb results in inhibition of both Cdk4- and Cdk6-associated kinase activity and pRb phosphorylation, with subsequent cell cycle arrest (46, 50). In addition, inhibition of D cyclin-Cdk4 complex formation by p16INK4a prevents sequestration of p21Cip1 and p27Kip1 by these complexes in early G1, leading to suppression of cyclin E-Cdk2 activity
- BAX (Apoptosis regulator BAX) up-regulates the activity of BAX by binding.
  Evidence (PMID 10629050; Homo sapiens; Following Bid-induced conformational change): Following bid-induced conformational change, bax oligomerizes and inserts tightly within the outer mitochondrial membrane. The integration of bax in the outer mitochondrial membrane is followed by cytochrome crelease
- BAX up-regulates Apoptosis (phenotype) (indirect).
  Evidence (PMID 23567751; Homo sapiens): The mitochondrial pathway of apoptosis proceeds when the outer mitochondrial membrane (OMM) is compromised by the pro-apoptotic BCL-2 family members, BAK and BAX. Once activated, BAK and BAX form proteolipid pores in the OMM leading to mitochondrial outer membrane permeabilization (MOMP), and the release of inner membrane space proteins, such as cytochrome c, which promotes caspase activation.
- BAX down-regulates the activity of BCL2 by binding.
  Evidence (PMID 8358790): Bax shows extensive amino acid homology with Bcl-2 and forms homodimers and heterodimers with Bcl-2 in vivo. When Bax predominates, programed cell death is accelerated, and the death repressor activity of Bcl-2 is countered.
- BCL2 (Apoptosis regulator Bcl-2) down-regulates the activity of BAX by binding.
  Evidence (PMID 8183370; Homo sapiens, B-lymphocyte, lymphoma cell): Bcl-2 has the unique oncogenic role of extending cell survival by inhibiting a variety of apoptotic deaths. Bcl-2 exerts its action through heterodimerization with bax.
- CyclinE/CDK2 (complex: CCNE2, CDK2) up-regulates G1/S_transition (phenotype) (indirect).
  Evidence (PMID 21524151; Homo sapiens): In its hypophosphorylated state, pRb binds transcription factors of the E2F family which are required for cell cycle progression. As the level of CyclinD/Cdk4/6 complexes increases, pRb becomes phosphorylated and progression through G1 occurs. At a critical level of phosphorylation, E2F is released from pRb. This activates the transcription of CyclinE which complexes with Cdk2 to fully release pRb repression by further phosphorylation, establishing a positive feedback loop. E2F further promotes the transcription of S-phase genes. Thus, CyclinD/Cdk4/6 and CyclinE/Cdk2 together regulate S-phase entry via phosphorylating pRb, which controls pRb binding to E2F

Genes: ATM, ATR, BAX, BCL2, CCNE2, CDK2, CDKN1A, CHEK2, MDM2, RB1, TP53